NKAPP1 (Homo sapiens): relations recorded in Comparative Toxicogenomics Database

NKAPP1 is affected by aflatoxin B1 [PMID 27153756]; benzo[a]pyrene [PMID 26238291, 27901495]; folic acid [PMID 21867686]; rifampicin [PMID 24552687]; valproic acid [PMID 29154799].